# bZIP transcription factor complex, Atf1-Atf4
Organism: Mus musculus
Complex Portal accession: CPX-7
Also called: Atf4-Atf1 transcription factor complex
Assembly: Heterodimer

Transcription factor complex which binds to a specific DNA consensus sequence to regulate transcription. The DNA recognition sequence depends on the composition of the bZIP dimer with the complex either binding to the preferred region of one of the partners or to a novel bZIP cognate site.

Properties: Dimerization is mediated by the basic leucine-zipper (bZIP) 60-80 amino acid domain, consisting of a highly conserved DNA binding basic region and a more diversified leucine zipper dimerization region. The latter domain adopts an alpha helical structure where leucine, or leucine-like, side chains line up on the same side of the helix and interact with the alpha helix of the leucine zipper of the other family member to enable dimer formation. DNA binding specificity appears to be linked to low-affinity binding sites which guide transcription factors to their cognate target sites.

Gene Ontology: RNA polymerase II transcription regulatory region sequence-specific DNA binding (GO:0000977); DNA-binding transcription factor activity, RNA polymerase II-specific (GO:0000981); positive regulation of transcription by RNA polymerase II (GO:0045944); nucleus (GO:0005634); RNA polymerase II transcription regulator complex (GO:0090575)

Components:
- Atf1 (Cyclic AMP-dependent transcription factor ATF-1, UniProt P81269), 1 copy
- Atf4 (Cyclic AMP-dependent transcription factor ATF-4, UniProt Q06507), 1 copy

Evidence: physical interaction evidence used in manual assertion (ECO:0000353); intact:EBI-10043032
References: PMID 23661758, PMID 28186491, PMID 12871976